CG3376, CG3376 gene product from transcript CG3376-RB (Drosophila melanogaster)
============================================================

Lipid-related gene in the LIPID MAPS Proteome Database (LMP009042). Gene ID 37884. UniProt Q9W188, Q8MLP3, D6W4U0.

Synonyms: aSMase; Dmel\CG3376
Map Location: 60C4-60C4
Catalytic Activity: Sphingomyelin + H(2)O = N-acylsphingosine + phosphocholine. {ECO:0000256 PIRNR:PIRNR000948}.
Function: Converts sphingomyelin to ceramide. {ECO:0000256 PIRNR:PIRNR000948}.
Similarity: Belongs to the acid sphingomyelinase family. {ECO:0000256 PIRNR:PIRNR000948}.
KEGG pathways: Lysosome; Metabolic pathways; Sphingolipid metabolism
GO function: sphingomyelin phosphodiesterase activity (IEA)
GO process: sphingomyelin catabolic process (IEA)
Domains: Calcineurin-like phosphoesterase domain, apaH type; Metallo-dependent phosphatase-like; Saposin B; Saposin-like; Sphingomyelin phosphodiesterase